MNXR120724: mycocerosate synthase

Reaction: stearoyl-[mycocerosic acid synthase] (MNXM1089879) + 4 (S)-methylmalonyl-CoA (MNXM1107904) + 12 H(+) (MNXM1) + 8 NADPH (MNXM738702) = 4 CO2 (MNXM13) + C30-mycocerosyl-[mycocerosic acid synthase] (MNXM164626) + 8 NADP(+) (MNXM5) + 4 CoA (MNXM727276) + 4 H2O (WATER)
Mass and charge balanced.
Compounds:
- stearoyl-[mycocerosic acid synthase] (MNXM1089879; metacycM:stearoyl-MAS), C32H59N3O9PS*2, charge -1, SMILES [*]N[C@@H](COP(=O)([O-])OCC(C)(C)[C@@H](O)C(=O)NCCC(=O)NCCSC(=O)CCCCCCCCCCCCCCCCC)C([*])=O
- (S)-methylmalonyl-CoA (MNXM1107904; chebi:57327), C25H35N7O19P3S, charge -5, SMILES C[C@@H](C(=O)[O-])C(=O)SCCNC(=O)CCNC(=O)[C@H](O)C(C)(C)COP(=O)([O-])OP(=O)([O-])OC[C@H]1O[C@@H](N2C=NC3=C2N=CN=C3N)[C@H](O)[C@@H]1OP(=O)([O-])[O-]
- H(+) (MNXM1; mnx:PROTON), H, charge 1, SMILES [H+]
- NADPH (MNXM738702; chebi:57783), C21H26N7O17P3, charge -4, SMILES NC(=O)C1=CN([C@@H]2O[C@H](COP(=O)([O-])OP(=O)([O-])OC[C@H]3O[C@@H](N4C=NC5=C4N=CN=C5N)[C@H](OP(=O)([O-])[O-])[C@@H]3O)[C@@H](O)[C@H]2O)C=CC1
- CO2 (MNXM13; chebi:16526), CO2, charge 0, SMILES O=C=O
- C30-mycocerosyl-[mycocerosic acid synthase] (MNXM164626; metacycM:C30-mycocerosyl-MAS), C44H83N3O9PS*2, charge -1, SMILES [*]N[C@@H](COP(=O)([O-])OCC(C)(C)[C@@H](O)C(=O)NCCC(=O)NCCSC(=O)[C@H](C)C[C@H](C)C[C@H](C)C[C@H](C)CCCCCCCCCCCCCCCCCC)C([*])=O
- NADP(+) (MNXM5; chebi:58349), C21H25N7O17P3, charge -3, SMILES NC(=O)C1=CC=C[N+]([C@@H]2O[C@H](COP(=O)([O-])OP(=O)([O-])OC[C@H]3O[C@@H](N4C=NC5=C4N=CN=C5N)[C@H](OP(=O)([O-])[O-])[C@@H]3O)[C@@H](O)[C@H]2O)=C1
- CoA (MNXM727276; chebi:57287), C21H32N7O16P3S, charge -4, SMILES CC(C)(COP(=O)([O-])OP(=O)([O-])OC[C@H]1O[C@@H](N2C=NC3=C2N=CN=C3N)[C@H](O)[C@@H]1OP(=O)([O-])[O-])[C@@H](O)C(=O)NCCC(=O)NCCS
- H2O (WATER; mnx:WATER), H2O, charge 0, SMILES [H]O[H]
EC numbers: 2.3.1.111 (mycocerosate synthase)

The same reaction in each source database:
- MetaCyc RXN-17184: stearoyl-[mycocerosic acid synthase] + 4 (S)-methylmalonyl-CoA + 8 NADPH + 12 H+ => C30-mycocerosyl-[mycocerosic acid synthase] + 4 coenzyme A + 4 CO2 + 8 NADP+ + 4 H2O
